Cd53: innate immunity interactions
Curated in InnateDB. Organism: Mus musculus.

- Cd53 interacts with Irf8 (physical association; Cd53 dna). chromatin immunoprecipitation array, macrophage, ascites, PMID 21731497
- Ebf1 interacts with Cd53 (physical association; Cd53 dna). electrophoretic mobility supershift assay, precursor B cell, bone marrow, PMID 17429843
- Stat4 interacts with Cd53 (transcriptional regulation; Cd53 dna). chromatin immunoprecipitation array, CD4-positive helper T cell, PMID 19710469